RNF114: pathway-derived functional interactions
Reactome functional interaction network. Organism: Homo sapiens.

RNF114 acts on [catalysis, same complex, shared input] UBE2A.
RNF114 acts on and is acted on by [catalysis, same complex, shared input] RPS27A, UBA52, UBB, UBC.
RNF114 acts on and is acted on by [catalysis, shared input] BTRC, CCNF, CUL1, DTX3L, FBXL12, FBXL13, FBXL14, FBXL15, FBXL16, FBXL18, FBXL19, FBXL20, FBXL21P, FBXL22, FBXL3, FBXL4, FBXL5, FBXL7, FBXL8, FBXO10, FBXO11, FBXO15, FBXO17, FBXO2, FBXO21, FBXO22, FBXO27, FBXO30, FBXO31, FBXO32, FBXO4, FBXO40, FBXO41, FBXO44, FBXO6, FBXO7, FBXO9, FBXW10, FBXW11, FBXW12, FBXW2, FBXW4, FBXW5, FBXW7, FBXW8, FBXW9, HECTD2, HERC5, HERC6, HUWE1, LMO7, LONRF1, MIB2, MYLIP, NEDD4L, RBBP6, RBCK1, RBX1, RLIM, RNF115, RNF144B, RNF19A, RNF19B, RNF213, RNF217, SIAH1, SIAH2, SKP1, SKP2, SMURF2, SPSB1, TRIM21, TRIM36, TRIM69, TRIP12, UBR2, UNKL, WSB1, ZNRF1, ZNRF2.